SynGO synapse annotation of Grin3a
GO-CAM causal activity model. Organism: Rattus norvegicus.
Rationale: Fig.1: "NMDARs containing NR3A subunits are inefficiently targeted to synapses and reside in intracellular compartments" - "As expected, all NMDAR subunits were enriched in synaptic plasma membranes (SPMs) (Fig. 1e,f). However, within SPM subfractions, NR3A was present primarily in the Triton-soluble and PSDI fractions, whereas NR1 and NR2 were more abundant in the highly detergent-insoluble fractions PSDII and PSDIII (Fig. 1e,f), which correspond to the 'core' of the PSD" Fig.2: "NR3A localizes to extrasynaptic and perisynaptic membrane domains" - " At asymmetric synapses, NR3A labeling was preferentially observed at perisynaptic (less than 0.1 μm away from the PSD) or extrasynaptic (more than 0.1 μm away from the PSD) domains of the plasma membrane (Fig. 2d-f). A quantitative analysis revealed that NR3A was most concentrated at the lateral margin of the PSD, within 120 nm of the edge of the synaptic junction, but a fraction of membrane-associated particles was present at the PSD (Fig. 2g,h)." Fig.3: "Ultrastructural localization of NR3A at CA1 hippocampal synapses of adult rat using postembedding immunogold labeling" - "As with the pre-embedding methods, NR3A was found at synaptic junctions but was preferentially distributed peri- and extrasynaptically (Fig. 3a-d)" Fig.8: "Within dendritic spines, gold particles [for PACSIN1] were found at synaptic and perisynaptic sites, along the extrasynaptic plasma membrane, and associated with intracellular vesicles in lateral domains of the PSD (Fig. 8a). Double-labeling showed NR3A and PACSIN1 immunoparticles colocalizing at the same synaptic specialization (Fig. 8a)." Note: with perisynaptic the authors mean attached to the lateral side of the PSD. - GRIN3A seems to be a flexible consituent of the PSD that anchors at a different locations that other NMDARs. Some synapses show GRIN3A inside the PSD. This finding is inline with reports that show that GRIN3A-containing NMDARs move into the synapse stimulus dependently (see PMID:24183704). I annotate against the most specific term 'integral component of postsynaptic density membrane (GO:0099061)', also taking into account the hierarchical structure of the ontology (the term 'integral component of postsynaptic density membrane (GO:0099061)' implies presence in the 'integral component of postsynaptic membrane (GO:0099055)'). - Based on the known transmembrane topology of the protein, the "integral component of ... membrane" term was chosen.. Experimental description: "Rats were perfused with 4% paraformaldehyde and 0.05-0.6%..."

Annotated activities:
1. activity of Grin3a [PMID 16617342]
   occurs in: postsynaptic density membrane (part of glutamatergic synapse (part of hippocampal formation)) [PMID 16617342]

Gene products: Grin3a